Organism: Shewanella baltica (strain OS155 / ATCC BAA-1091)

Sub-pathway: protein N(6)-(lipoyl)lysine from octanoyl-[acyl-carrier-protein]
Step 1 of 2: Octanoyltransferase, gene lipB (Sbal_3281), UniProt A3D7P8, EC 2.3.1.181
  octanoyl-[ACP] + L-lysyl-[protein] = N(6)-octanoyl-L-lysyl-[protein] + holo-[ACP] + H(+) [RHEA:17665]
  Location: Cytoplasm
  Function: Catalyzes the transfer of endogenously produced octanoic acid from octanoyl-acyl-carrier-protein onto the lipoyl domains of lipoate-dependent enzymes. Lipoyl-ACP can also act as a substrate although octanoyl-ACP is likely to be the physiological substrate.
  Evidence for the pathway: by sequence model
Step 2 of 2: Lipoyl synthase, gene lipA (Sbal_3282), UniProt A3D7P9, EC 2.8.1.8
  [[Fe-S] cluster scaffold protein carrying a second [4Fe-4S](2+) cluster] + N(6)-octanoyl-L-lysyl-[protein] + 2 oxidized [2Fe-2S]-[ferredoxin] + 2 S-adenosyl-L-methionine + 4 H(+) = [[Fe-S] cluster scaffold protein] + N(6)-[(R)-dihydrolipoyl]-L-lysyl-[protein] + 4 Fe(3+) + 2 hydrogen sulfide + 2 5'-deoxyadenosine + 2 L-methionine + 2 reduced [2Fe-2S]-[ferredoxin] [RHEA:16585]
  Cofactors: [4Fe-4S] cluster
  Location: Cytoplasm
  Evidence for the pathway: by sequence model

Pathway: protein lipoylation via endogenous pathway (protein modification) in Shewanella baltica (strain OS155 / ATCC BAA-1091).
